One subsystem of Recon3D flux-consistent model, a genome-scale metabolic model of Homo sapiens, version 3.01: 164 reactions and 112 genes (part 1 of 2).

- ATP + AMP <-> 2 ADP in the mitochondrion. Adenylate Kinase, Mitochondrial (EC 2.7.4.3), encoded by AK4 or AK4 or AK2 or AK2 or AK2 or AK4. PMID 11485571, 195572, 8843353, 9434148.
- ATP -> Diphosphate + 3,5-Cyclic Adenosine Monophosphate in the cytosol. Adenylate Cyclase (EC 4.6.1.1), encoded by ADCY6 or ADCY10 or ADCY3 or ADCY6 or ADCY8 or ADCY2 or ADCY7 or ADCY1 or ADCY4 or ADCY9 or ADCY5. PMID 10481931, 11299302, 11423534, 11840511, 12503609, 12609998, 12623444, 1427768, 14996950, 15547246, 7860067, 7959689, 8076676.
- H2O + 3,5-Cyclic Adenosine Monophosphate -> H+ + AMP in the cytosol. 3', 5'-Cyclic-Nucleotide Phosphodiesterase (EC 3.1.4.17), encoded by PDE3A or PDE4B or PDE8A or PDE1B or PDE7A or PDE4C or PDE7A or PDE1C or PDE4D or PDE1A or PDE3B or PDE8A or PDE10A or PDE8A or PDE3B or PDE4A or PDE2A or PDE1A or PDE8A or PDE8A or PDE7B or PDE11A or PDE8B. PMID 10725373, 10872825, 10906126, 10952971, 11050148, 11114167, 12038792, 12135876, 12154085, 12388353, 12681444, 12764607, 14604994, 15147193, 15272012, 15480303, 8884271, 9210593, 9419816.
- ATP + Adenosine -> H+ + ADP + AMP in the mitochondrion. Adenosine Kinase, Mitochondrial (EC 2.7.1.20), no gene assigned.
- H2O + Adenosine-5'-Diphosphate-D-Mannose -> 2 H+ + AMP + D-Mannose 1-Phosphate in the cytosol. ADPmannose Diphosphatase (EC 3.6.1.21), encoded by NUDT5. PMID 10567213, 10722730, 12717453. Based on Yang  et al, JBC, 2000, 275, 8844-8853 IT
- H2O + H+ + AMP -> Ammonium + Inosine-5'-Monophosphate in the cytosol. Adenosine Monophosphate Deaminase (EC 3.5.4.6), encoded by AMPD2 or AMPD1 or AMPD2 or AMPD3 or AMPD2. PMID 1400401, 2345176.
- L-Aspartate + GTP + Inosine-5'-Monophosphate -> 2 H+ + Orthophosphate + GDP + N6-(1,2-Dicarboxyethyl)-Adenosine Monophosphate in the cytosol. Adenylosuccinate Synthase (EC 6.3.4.4), encoded by ADSS2 or ADSS1 or ADSS1. PMID 1592113.
- N6-(1,2-Dicarboxyethyl)-Adenosine Monophosphate -> AMP + Fumarate in the cytosol. Adenylosuccinate Lyase (EC 4.3.2.2), encoded by ADSL or ADSL. PMID 1302001, 2004782.
- AMP + GTP <-> ADP + GDP in the cytosol. Adentylate Kinase (GTP) (EC 2.7.4.3), encoded by AK5 or AK5. PMID 9434148.
- GTP + Cytidine 5'-Monophosphate <-> GDP + Cytidine-5'-DIphosphate in the cytosol. Cytidylate Kinase (CMP) (GTP), encoded by AK5 or AK5. PMID 10215863.
- Cytidine 5'-Monophosphate + Deoxyguanosine-5'-Triphosphate <-> Cytidine-5'-DIphosphate + Deoxyguanosine-5'-Diphosphate in the cytosol. Cytidylate Kinase (CMP, dGTP) (EC 2.7.4.14), encoded by CMPK1. PMID 10462544, 11912132.
- Cytidine-5'-Triphosphate + Deoxycytidylic Acid <-> Cytidine-5'-DIphosphate + Deoxycytidine-5'-Diphosphate in the cytosol. Cytidylate Kinase (dCMP) (EC 2.7.4.14), encoded by CMPK1. PMID 10462544, 11912132.
- Cytidine 5'-Monophosphate + Cytidine-5'-Triphosphate <-> 2 Cytidine-5'-DIphosphate in the cytosol. Cytidylate Kinase (CMP, CTP) (EC 2.7.4.14), encoded by CMPK1. PMID 10462544, 11912132.
- Cytidine 5'-Monophosphate + Uridine-5'-TrIphosphate <-> Uridine Diphosphate + Cytidine-5'-DIphosphate in the cytosol. Cytidylate Kinase (CMP, UTP) (EC 2.7.4.14), encoded by CMPK1. PMID 10462544, 11912132.
- Deoxyadenosine Triphosphate + Cytidine 5'-Monophosphate <-> Deoxyadenosine Diphosphate + Cytidine-5'-DIphosphate in the cytosol. Cytidylate Kinase (CMP, dATP) (EC 2.7.4.14), encoded by CMPK1. PMID 10462544, 11912132.
- Cytidine 5'-Monophosphate + Deoxycytidine-5'-Triphosphate <-> Cytidine-5'-DIphosphate + Deoxycytidine-5'-Diphosphate in the cytosol. Cytidylate Kinase (CMP, dCTP) (EC 2.7.4.14), encoded by CMPK1. PMID 10462544, 11912132.
- Cytidine-5'-Triphosphate + Uridine-5'-Monophosphate <-> Uridine Diphosphate + Cytidine-5'-DIphosphate in the cytosol. UMP Kinase (CTP) (EC 2.7.4.14), encoded by CMPK1. PMID 10462544, 11912132.
- ATP + Cytidine-5'-DIphosphate <-> ADP + Cytidine-5'-Triphosphate in the cytosol. Nucleoside-Diphosphate Kinase (ATP:CDP) (EC 2.7.4.6), encoded by NME3 or (NME2 and NME1) or NME6 or NME7 or NME7 or (NME2 and NME1).
- H2O + Deoxycytidine-5'-Triphosphate + Oxidized Thioredoxin <-> Cytidine-5'-Triphosphate + Reduced Thioredoxin in the cytosol. 2-Deoxyadenosine 5-Diphosphate:Oxidized-Thioredoxin 2-Oxidoreductase (EC 1.17.4.1), encoded by RRM2B and RRM1 and RRM2. PMID 6121703, 8074691.
- H2O + Deoxyguanosine-5'-Triphosphate + Oxidized Thioredoxin <-> GTP + Reduced Thioredoxin in the cytosol. 2-Deoxyadenosine 5-Diphosphate:Oxidized-Thioredoxin 2-Oxidoreductase (EC 1.17.4.1), encoded by RRM2B and RRM1 and RRM2. PMID 6121703, 8074691.
- GTP + Deoxycytidylic Acid <-> GDP + Deoxycytidine-5'-Diphosphate in the cytosol. Cytidylate Kinase (dCMP) (GTP), encoded by AK5 or AK5. PMID 10215863.
- Deoxyguanosine-5'-Triphosphate + Deoxycytidylic Acid <-> Deoxyguanosine-5'-Diphosphate + Deoxycytidine-5'-Diphosphate in the cytosol. Cytidylate Kinase (dCMP, dGTP) (EC 2.7.4.14), encoded by CMPK1. PMID 10462544, 11912132.
- Deoxycytidylic Acid + Deoxycytidine-5'-Triphosphate <-> 2 Deoxycytidine-5'-Diphosphate in the cytosol. Cytidylate Kinase (dCMP, dCTP) (EC 2.7.4.14), encoded by CMPK1. PMID 10462544, 11912132.
- Deoxyadenosine Triphosphate + Deoxycytidylic Acid <-> Deoxyadenosine Diphosphate + Deoxycytidine-5'-Diphosphate in the cytosol. Cytidylate Kinase (dCMP, dATP) (EC 2.7.4.14), encoded by CMPK1. PMID 10462544, 11912132.
- Deoxyadenosine Monophosphate + Deoxyadenosine Triphosphate <-> 2 Deoxyadenosine Diphosphate in the cytosol. Adenylate Kinase (D Form) (EC 2.7.4.3), encoded by AK5 or AK5. PMID 10215863. Inorganic triphosphate can also act as donor  This form was added for Staph based on KEGG evidence (SAB)
- Deoxyadenosine Triphosphate + Uridine-5'-Monophosphate <-> Uridine Diphosphate + Deoxyadenosine Diphosphate in the cytosol. UMP Kinase (dATP) (EC 2.7.4.14), encoded by CMPK1. PMID 10462544, 11912132.
- ATP + Deoxyadenosine Diphosphate <-> ADP + Deoxyadenosine Triphosphate in the cytosol. Nucleoside-Diphosphate Kinase (ATP:dADP) (EC 2.7.4.6), encoded by (NME3) or (NME2 and NME1) or (NME6) or (NME7) or (NME7) or (NME2 and NME1).
- H2O + Deoxyadenosine Triphosphate + Oxidized Thioredoxin -> ATP + Reduced Thioredoxin in the cytosol. 2-Deoxyadenosine 5-Diphosphate:Oxidized-Thioredoxin 2-Oxidoreductase (EC 1.17.4.1), encoded by RRM2B and RRM1 and RRM2. PMID 6121703, 8074691.
- H2O + Deoxyuridine-5'-Triphosphate + Oxidized Thioredoxin <-> Uridine-5'-TrIphosphate + Reduced Thioredoxin in the cytosol. 2-Deoxyadenosine 5-Diphosphate:Oxidized-Thioredoxin 2-Oxidoreductase (EC 1.17.4.1), encoded by RRM2B and RRM1 and RRM2. PMID 6121703, 8074691.
- ADP + Reduced Thioredoxin -> H2O + Deoxyadenosine Diphosphate + Oxidized Thioredoxin in the cytosol. Ribonucleoside-Diphosphate Reductase (ADP) (EC 1.17.4.1), encoded by (RRM1 and RRM2) or RRM2B. PMID 14729598.
- ATP + Deoxyadenosine Monophosphate <-> ADP + Deoxyadenosine Diphosphate in the cytosol. ATP:AMP Phosphotransferase Ec:2.7.4.11, encoded by AK2 or AK1 or AK7 or AK5 or AK4 or 100507855.1. PMID 11768308.
- H+ + NADPH + Oxidized Thioredoxin -> NADP+ + Reduced Thioredoxin in the cytosol. Thioredoxin Reductase (NADPH) (EC 1.8.1.9), encoded by TXNRD1 or TXNRD1 or TXNRD1 or TXNRD1. PMID 8577704, 8999974.
- GDP + Reduced Thioredoxin -> H2O + Deoxyguanosine-5'-Diphosphate + Oxidized Thioredoxin in the cytosol. Ribonucleoside-Diphosphate Reductase (GDP) (EC 1.17.4.1), encoded by (RRM1 and RRM2) or RRM2B. PMID 14729598.
- Deoxyguanosine-5'-Triphosphate + Uridine-5'-Monophosphate <-> Uridine Diphosphate + Deoxyguanosine-5'-Diphosphate in the cytosol. UMP Kinase (dGTP) (EC 2.7.4.14), encoded by CMPK1. PMID 10462544, 11912132.
- ATP + Dgmp <-> ADP + Deoxyguanosine-5'-Diphosphate in the cytosol. Deoxyguanylate Kinase (dGMP:ATP) (EC 2.7.4.12, 2.7.4.13, 2.7.4.8), encoded by GUK1.
- ATP + Deoxyguanosine-5'-Diphosphate <-> ADP + Deoxyguanosine-5'-Triphosphate in the cytosol. Nucleoside-Diphosphate Kinase (ATP:dGDP) (EC 2.7.4.6), encoded by NME3 or (NME2 and NME1) or NME6 or NME7 or NME7 or (NME2 and NME1).
- Deoxycytidylic Acid + Uridine-5'-TrIphosphate <-> Uridine Diphosphate + Deoxycytidine-5'-Diphosphate in the cytosol. Cytidylate Kinase (dCMP, UTP) (EC 2.7.4.14), encoded by CMPK1. PMID 10462544, 11912132.
- H2O + Deoxycytidine-5'-Diphosphate -> H+ + Orthophosphate + Deoxycytidylic Acid in the cytosol. Nucleoside-Diphosphatase (dCDP) (EC 3.6.1.6), encoded by DCTPP1.
- ATP + Deoxycytidylic Acid <-> ADP + Deoxycytidine-5'-Diphosphate in the cytosol. Cytidylate Kinase (dCMP) (EC 2.7.4.14), encoded by CMPK1.
- Deoxycytidine-5'-Triphosphate + Uridine-5'-Monophosphate <-> Uridine Diphosphate + Deoxycytidine-5'-Diphosphate in the cytosol. UMP Kinase (dCTP) (EC 2.7.4.14), encoded by CMPK1. PMID 10462544, 11912132.
- ATP + Deoxycytidine-5'-Diphosphate <-> ADP + Deoxycytidine-5'-Triphosphate in the cytosol. Nucleoside-Diphosphate Kinase (ATP:dCDP) (EC 2.7.4.6), encoded by (NME3) or (NME2 and NME1) or (NME6) or (NME7) or (NME7) or (NME2 and NME1).
- Uridine-5'-TrIphosphate + Uridine-5'-Monophosphate <-> 2 Uridine Diphosphate in the cytosol. UMP Kinase (UTP) (EC 2.7.4.14), encoded by CMPK1. PMID 10462544, 11912132.
- GTP + Uridine-5'-Monophosphate <-> Uridine Diphosphate + GDP in the cytosol. UMP Kinase (GTP) (EC 2.7.4.14), encoded by CMPK1. PMID 10462544, 11912132.
- ATP + Guanosine-5'-Monophosphate <-> ADP + GDP in the cytosol. Guanylate Kinase (GMP:ATP) (EC 2.7.4.8), encoded by GUK1.
- ATP + GDP <-> ADP + GTP in the cytosol. Nucleoside-Diphosphate Kinase (ATP:GDP) (EC 2.7.4.6), encoded by NME3 or (NME2 and NME1) or NME6 or NME7 or NME7 or (NME2 and NME1).
- GTP -> 3,5-Cyclic Guanosine Monophosphate + Diphosphate in the cytosol. Guanylate Cyclase (EC 4.6.1.2), encoded by (GUCY1A2 and GUCY1B1) or NPR2 or (GUCY1A1 and GUCY1B2) or GUCY2F or NPR2 or GUCY2C or NPR1 or (GUCY1A2 and GUCY1B2) or GUCY2D or (GUCY1A1 and GUCY1B1). PMID 10449911, 10777682, 11565546, 11851379, 1352257, 14748740, 15371450, 7601467, 7761400, 7777544, 7954658, 8838319, 9097965, 9742212.
- H2O + 3,5-Cyclic Guanosine Monophosphate -> H+ + Guanosine-5'-Monophosphate in the cytosol. 3', 5'-Cyclic-Nucleotide Phosphodiesterase (EC 3.1.4.17), encoded by (PDE3A) or (PDE6C) or (PDE9A) or (PDE11A) or (PDE9A) or (PDE1A) or (PDE9A) or (PDE9A) or (PDE5A) or (PDE10A) or (PDE9A) or (PDE6A and PDE6B and PDE6H) or (PDE3B) or (PDE9A) or (PDE9A) or (PDE1C) or (PDE1A) or (PDE2A) or (PDE9A) or (PDE1B) or (PDE9A) or (PDE9A) or (PDE9A) or (PDE5A) or (PDE9A) or (PDE9A) or (PDE9A) or (PDE9A) or (PDE3B) or (PDE5A) or (PDE9A) or (PDE6A and PDE6C and PDE6B and PDE6D and PDE6G) or (PDE9A). PMID 10952971, 12038792, 12135876, 12154085, 12565835, 14527714, 14604994, 15147193, 15272012, 15480303, 8786098, 8884271, 9210593, 9419816, 9624146, 9716380.
- H2O + Guanosine-5'-Monophosphate -> Orthophosphate + Guanosine in the cytosol. 5'-Nucleotidase (GMP) (EC 3.1.3.5), encoded by NT5C2 or NT5C1A or NT5C3A or NT5E or NT5C1B. PMID 8450671. Wide specificity for 5'-nucleotides Also see EC 3.1.3.31
- H2O + H+ + Guanosine <-> Ammonium + Xanthosine in the cytosol. Guanosine Aminohydrolase (EC 3.5.4.15), no gene assigned. PMID 10348987, 14725335.
- Orthophosphate + Xanthosine <-> Xanthine + Alpha-D-Ribose 1-Phosphate in the cytosol. Purine-Nucleoside Phosphorylase (Xanthosine) (EC 2.4.2.-, 2.4.2.1), encoded by PNP. PMID 6087295, 9305963. Specificity not completely determined. Can also catalyse ribosyltransferase reactions of the type catalysed by EC 2.4.2.5, nucleoside ribosyltransferasextsn
- Orthophosphate + Adenosine <-> Adenine + Alpha-D-Ribose 1-Phosphate in the cytosol. Purine-Nucleoside Phosphorylase (Adenosine) (EC 2.4.2.1), encoded by PNP. PMID 6087295, 9305963. Specificity not completely determined. Can also catalyse ribosyltransferase reactions of the type catalysed by EC 2.4.2.5, nucleoside ribosyltransferase
- H2O + NAD+ + Hypoxanthine <-> H+ + NADH + Xanthine in the cytosol. Xanthine:NAD+ Oxidoreductase (EC 1.17.1.4), encoded by XDH. PMID 2713424, 8248161.
- ATP + Uridine Diphosphate <-> ADP + Uridine-5'-TrIphosphate in the cytosol. Nucleoside-Diphosphate Kinase (ATP:UDP) (EC 2.7.4.6), encoded by NME3 or (NME2 and NME1) or NME6 or NME7 or NME7 or (NME2 and NME1).
- Ammonium + ATP + Uridine-5'-TrIphosphate -> 2 H+ + ADP + Orthophosphate + Cytidine-5'-Triphosphate in the cytosol. CTP Synthase (NH3) (EC 6.3.4.2), encoded by CTPS1 or CTPS2.
- Uridine Diphosphate + Reduced Thioredoxin -> H2O + Deoxyuridine-5'-Diphosphate + Oxidized Thioredoxin in the cytosol. Ribonucleoside-Diphosphate Reductase (UDP) (EC 1.17.4.1), encoded by (RRM1 and RRM2) or RRM2B. PMID 14729598.
- H2O + Deoxyuridine-5'-Diphosphate -> H+ + Orthophosphate + Deoxyuridine-5'-Monophosphate in the cytosol. Nucleoside-Diphosphatase (dUDP) (EC 3.6.1.6), encoded by DTYMK.
- ATP + Deoxyuridine-5'-Monophosphate <-> ADP + Deoxyuridine-5'-Diphosphate in the cytosol. ATP:dUMP Phosphotransferase (EC 3.2.1.18), no gene assigned. PMID 22041191. taken from adipocyte model
- Cytidine + Deoxyuridine-5'-Triphosphate <-> H+ + Cytidine 5'-Monophosphate + Deoxyuridine-5'-Diphosphate in the cytosol. DUTP:Cytidine 5-Phosphotransferase (EC 2.7.1.48), encoded by UCK1 or UCK2. PMID 11306702, 9923963.
- ATP + Cytidine 5'-Monophosphate <-> ADP + Cytidine-5'-DIphosphate in the cytosol. Cytidylate Kinase (CMP) (EC 2.7.4.14, 2.7.4.25), encoded by CMPK1.
- Cytidine-5'-DIphosphate + Reduced Thioredoxin -> H2O + Deoxycytidine-5'-Diphosphate + Oxidized Thioredoxin in the cytosol. Ribonucleoside-Diphosphate Reductase (CDP) (EC 1.17.4.1), encoded by (RRM1 and RRM2) or RRM2B. PMID 14729598.
- Uridine + Deoxyuridine-5'-Triphosphate <-> H+ + Deoxyuridine-5'-Diphosphate + Uridine-5'-Monophosphate in the cytosol. DUTP:Uridine 5-Phosphotransferase (EC 2.7.1.48), encoded by UCK1 or UCK2 or UCKL1. PMID 11306702, 11494055, 64250, 9923963.
- ATP + Deoxyuridine-5'-Diphosphate <-> ADP + Deoxyuridine-5'-Triphosphate in the cytosol. Nucleoside-Diphosphate Kinase (ATP:dUDP) (EC 2.7.4.6), encoded by (NME3) or (NME2 and NME1) or (NME6) or (NME7) or (NME7) or (NME2 and NME1).
- ATP + Uridine-5'-Monophosphate <-> ADP + Uridine Diphosphate in the cytosol. UMP Kinase (EC 2.7.4.14, 2.7.4.22, 2.7.4.4), encoded by CMPK1.
- 5,10-Methylenetetrahydrofolate + Deoxyuridine-5'-Monophosphate -> 7,8-Dihydrofolate + Deoxythymidine-5'-Phosphate in the cytosol. Thymidylate Synthase (EC 2.1.1.45), encoded by TYMS. PMID 14967037, 2243092.
- ATP + Deoxythymidine-5'-Phosphate -> ADP + Deoxythymidine-5'-Diphosphate in the cytosol. DTMP Kinase (EC 2.7.4.12, 2.7.4.13, 2.7.4.9), encoded by DTYMK.
- ATP + Deoxythymidine-5'-Diphosphate <-> ADP + Deoxythymidine-5'-Triphosphate in the cytosol. Nucleoside-Diphosphate Kinase (ATP:dTDP) (EC 2.7.4.6), encoded by (NME3) or (NME2 and NME1) or (NME6) or (NME7) or (NME7) or (NME2 and NME1).
- H2O + NAD+ + Inosine-5'-Monophosphate -> H+ + NADH + Xanthylic Acid in the cytosol. IMP Dehydrogenase (EC 1.1.1.205), encoded by IMPDH1 or IMPDH2 or IMPDH1. PMID 16464785.
- H2O + ATP + L-Glutamine + Xanthylic Acid -> 2 H+ + L-Glutamate + AMP + Diphosphate + Guanosine-5'-Monophosphate in the cytosol. GMP Synthase (EC 6.3.5.2), encoded by GMPS.
- H2O + Xanthylic Acid -> Orthophosphate + Xanthosine in the cytosol. 5'-Nucleotidase (XMP) (EC 3.1.3.5), encoded by NT5C2 or NT5C or NT5C1B or NT5C1B or NT5C1A or NT5C3A or NT5E. PMID 15699053. Wide specificity for 5'-nucleotides Also see EC 3.1.3.31. Rat
- 2 H2O + ATP -> 2 H+ + 2 Orthophosphate + AMP in the extracellular space. ATP Diphosphohydrolase (EC 3.6.1.5), encoded by ENTPD2 or ENTPD2 or ENTPD1 or ENTPD3 or ENTPD6 or ENTPD5. PMID 8955160, 9676430.
- H2O + ADP -> H+ + Orthophosphate + AMP in the extracellular space. ATP Diphosphohydrolase (EC 3.6.1.5), encoded by ENTPD2 or ENTPD2 or ENTPD1 or ENTPD3 or ENTPD6 or ENTPD5 or ENTPD8. PMID 8955160, 9676430.
- ATP + Cytidine -> H+ + ADP + Cytidine 5'-Monophosphate in the cytosol. ATPcytidine 5-Phosphotransferase (EC 2.7.1.213, 2.7.1.48), encoded by UCK2 or UCK1.
- ATP + Cytidine -> H+ + ADP + Cytidine 5'-Monophosphate in the mitochondrion. Cytidine Kinase (ATP), Mitochondrial (EC 2.7.1.213, 2.7.1.48), no gene assigned.
- ATP + Cytidine 5'-Monophosphate <-> ADP + Cytidine-5'-DIphosphate in the mitochondrion. Cytidylate Kinase (CMP), Mitochondrial (EC 2.7.4.14), encoded by CMPK2. PMID 17999954. No evidence in the mitochondrion
- ATP + Cytidine-5'-DIphosphate <-> ADP + Cytidine-5'-Triphosphate in the mitochondrion. Nucleoside-Diphosphate Kinase (ATP:CDP), Mitochondrial (EC 2.7.4.6), encoded by NME4 or NME6. PMID 9099850. Many nucleoside diphosphates (eight described) can act as acceptors. While many ribo- and deoxyribonucleoside triphosphates can act as donors, only ATP is chosen as a donor to minimize the number of total reactions.
- H2O + H+ + Cytidine -> Ammonium + Uridine in the nucleus. Cytidine Deaminase, Nuclear (EC 3.5.4.5), encoded by AICDA. PMID 15087440.
- ATP + Cytidine 5'-Monophosphate <-> Cytidine-5'-DIphosphate + ADP in the nucleus. Cytidylate Kinase (CMP), Nuclear (EC 2.7.4.14), encoded by CMPK1. PMID 10462544, 11912132.
- Cytidine 5'-Monophosphate + Deoxyguanosine-5'-Triphosphate <-> Cytidine-5'-DIphosphate + Deoxyguanosine-5'-Diphosphate in the nucleus. Cytidylate Kinase (CMP, dGTP), Nuclear (EC 2.7.4.14), encoded by CMPK1. PMID 10462544, 11912132.
- Cytidine-5'-Triphosphate + Deoxycytidylic Acid <-> Cytidine-5'-DIphosphate + Deoxycytidine-5'-Diphosphate in the nucleus. Cytidylate Kinase (dCMP, CTP), Nuclear (EC 2.7.4.14), encoded by CMPK1. PMID 10462544, 11912132.
- Cytidine 5'-Monophosphate + GTP <-> Cytidine-5'-DIphosphate + GDP in the nucleus. Cytidylate Kinase (CMP), Nuclear (EC 2.7.4.14), encoded by CMPK1. PMID 10462544.
- Cytidine-5'-Triphosphate + Cytidine 5'-Monophosphate <-> 2 Cytidine-5'-DIphosphate in the nucleus. Cytidylate Kinase (CMP, CTP), Nuclear (EC 2.7.4.14), encoded by CMPK1. PMID 10462544, 11912132.
- Cytidine 5'-Monophosphate + Uridine-5'-TrIphosphate <-> Cytidine-5'-DIphosphate + Uridine Diphosphate in the nucleus. Cytidylate Kinase (CMP, UTP), Nuclear (EC 2.7.4.14), encoded by CMPK1. PMID 10462544, 11912132.
- Cytidine 5'-Monophosphate + Deoxyadenosine Triphosphate <-> Cytidine-5'-DIphosphate + Deoxyadenosine Diphosphate in the nucleus. Cytidylate Kinase (CMP, dATP), Nuclear (EC 2.7.4.14), encoded by CMPK1. PMID 10462544, 11912132.
- Cytidine 5'-Monophosphate + Deoxycytidine-5'-Triphosphate <-> Cytidine-5'-DIphosphate + Deoxycytidine-5'-Diphosphate in the nucleus. Cytidylate Kinase (CMP, dCTP), Nuclear (EC 2.7.4.14), encoded by CMPK1. PMID 10462544, 11912132.
- ATP + Cytidine-5'-DIphosphate <-> Cytidine-5'-Triphosphate + ADP in the nucleus. Nucleoside-Diphosphate Kinase (ATP:CDP), Nuclear (EC 2.7.4.6), encoded by (NME2 and NME1) or (NME1 and NME2). PMID 7050910. Many nucleoside diphosphates (eight described) can act as acceptors. While many ribo- and deoxyribonucleoside triphosphates can act as donors, only ATP is chosen as a donor to minimize the number of total reactions.. Presence in the nucleus
- Cytidine-5'-Triphosphate + Uridine-5'-Monophosphate <-> Cytidine-5'-DIphosphate + Uridine Diphosphate in the nucleus. UMP Kinase (CTP), Nuclear (EC 2.7.4.14), encoded by CMPK1. PMID 10462544, 11912132.

Subsystem: Nucleotide interconversion